Tas2r107 (MGI:MGI:2681207)
Organism: Mus musculus
Type: Gene Ontology causal activity model

Annotated activities:
- Tas2r107 acts causally upstream of or within detection of chemical stimulus involved in sensory perception of bitter taste [PMID 11854532]